Receptor: Slc6a6
Organism: Mus musculus
Protein name: Sodium- and chloride-dependent taurine transporter

Ligands in cell-cell communication lists:
gamma-Aminobutyric acid: listed by MEBOCOST; metabolite transporter